iSSON_1240: Aromatic Acid Breakdown
Organism: Shigella sonnei Ss046
5 reactions and 9 genes.

1. OPET decarboxylase (OPETDC)
   5-Carboxy-2-oxohept-3-enedioate -> 2-Hydroxyhepta-2-4-dienedioate + CO2  (cytosol)
   Genes: hpaG [SSON_4499]

2. 4 hydroxy 3 nitrophenylacetate amidase (4H3NPACAM)
   4 Hydroxy 3 Nitro Phenylacetic acid + H2O -> 4-Hydroxyphenylacetate + Ammonium  (cytosol)
   Genes: SSON_4482

3. HPA permease (3HOXPACt2pp)
   3 Hydroxyphenylacetic acid [periplasm] + H+ [periplasm] -> 3 Hydroxyphenylacetic acid [cytosol] + H+ [cytosol]
   Genes: hpaX [SSON_4493]

4. HPA monooxygenase (3HPAOX), EC 1.14.14.9, 1.14.13.3
   3 Hydroxyphenylacetic acid + H+ + NADH + O2 -> 3-4-Dihydroxyphenylacetate + H2O + NAD+  (cytosol)
   Genes: hpaC [SSON_4488] and hpaB [SSON_4489]

5. Phenylacetic acid transport via outer membrane porin (PACt1)
   Phenylacetic acid [extracellular space] <-> Phenylacetic acid [periplasm]
   Genes: phoE [SSON_0283] or ompF [SSON_0932] or SSON_1748 or ompC [SSON_2273]